MNXR99196: Fatty-acid--CoA ligase

Reaction: (9Z,12Z,15Z,18Z,21Z)-tetracosapentaenoyl-CoA (MNXM1104016) + diphosphate (MNXM11) + AMP (MNXM728294) = (9Z,12Z,15Z,18Z,21Z)-tetracosapentaenoate (MNXM12997) + ATP (MNXM3) + CoA (MNXM727276)
Mass and charge balanced.
Compounds:
- (9Z,12Z,15Z,18Z,21Z)-tetracosapentaenoyl-CoA (MNXM1104016; chebi:74083), C45H68N7O17P3S, charge -4, SMILES CC/C=C\C/C=C\C/C=C\C/C=C\C/C=C\CCCCCCCC(=O)SCCNC(=O)CCNC(=O)[C@H](O)C(C)(C)COP(=O)([O-])OP(=O)([O-])OC[C@H]1O[C@@H](N2C=NC3=C2N=CN=C3N)[C@H](O)[C@@H]1OP(=O)([O-])[O-]
- diphosphate (MNXM11; chebi:33019), HO7P2, charge -3, SMILES [H]OP(=O)([O-])OP(=O)([O-])[O-]
- AMP (MNXM728294; chebi:456215), C10H12N5O7P, charge -2, SMILES NC1=NC=NC2=C1N=CN2[C@@H]1O[C@H](COP(=O)([O-])[O-])[C@@H](O)[C@H]1O
- (9Z,12Z,15Z,18Z,21Z)-tetracosapentaenoate (MNXM12997; chebi:77201), C24H37O2, charge -1, SMILES CC/C=C\C/C=C\C/C=C\C/C=C\C/C=C\CCCCCCCC(=O)[O-]
- ATP (MNXM3; chebi:30616), C10H12N5O13P3, charge -4, SMILES NC1=NC=NC2=C1N=CN2[C@@H]1O[C@H](COP(=O)([O-])OP(=O)([O-])OP(=O)([O-])[O-])[C@@H](O)[C@H]1O
- CoA (MNXM727276; chebi:57287), C21H32N7O16P3S, charge -4, SMILES CC(C)(COP(=O)([O-])OP(=O)([O-])OC[C@H]1O[C@@H](N2C=NC3=C2N=CN=C3N)[C@H](O)[C@@H]1OP(=O)([O-])[O-])[C@@H](O)C(=O)NCCC(=O)NCCS

The same reaction in each source database:
- BiGG FACOAL245_2 (Fatty-acid--CoA ligase): AMP C10H12N5O7P + Diphosphate + Tetracosapentaenoyl coenzyme A, n-3 = ATP C10H12N5O13P3 + Coenzyme A + Tetracosapentaenoic acid, n-3
- BiGG HMR_2986 (Long-Chain-Fatty-Acid Coenzyme A Ligase): AMP C10H12N5O7P + Diphosphate + Tetracosapentaenoyl coenzyme A, n-3 = Coenzyme A + ATP C10H12N5O13P3 + Tetracosapentaenoic acid, n-3
